Curated chemical-gene interactions, Comparative Toxicogenomics Database
Organism: Rattus norvegicus

The compound results in increased expression of mRNA:
- Adcy10, Cmtm2a, Jak1, Jak2, Jak3, Pde4d, Ppargc1a, Ppargc1b, Tyk2 (PMID 25603467)
- Ar, Cyp19a1, Hsd3b5, Pde4a, Pde4b, Pde7a, Pde8b (PMID 21427060)
- Nos2, Pde10a, Pde1c, Pde3a, Pde5a, Pde6d, Pde9a (PMID 20463352)
- Igf1r, Igf2r (PMID 23085480)
- Bcl2 (PMID 30154949)
- Cyp2c11 (PMID 8819526)
- Esr1 (PMID 21729141)

The compound results in decreased expression of mRNA:
- Adcy6, Cga, Creb1, Insl3, Lhb, Nr0b1, Prkar2a, Prkca, Prlr (PMID 25603467)
- Cyp11a1, Cyp17a1, Cyp19a1, Esr1, Lhcgr, Nr5a1, Scarb1, Star, Tspo (PMID 21427060)
- Dusp1, Hif1a, Igf1, Mapk3 (PMID 23085480)
- Ar (PMID 21729141)
- Bax (PMID 30154949)
- Prkg1 (PMID 20463352)

The compound results in increased expression of protein:
- Bcl2, Ccnd1, Il6, Pcna, Tnf (PMID 36015278)
- Hif1a, Il1a, Il1b, Rela, Tgfb1 (PMID 30154949)
- Cyp2c11, Cyp3a2 (PMID 8573203)
- Nos2, Pde5a (PMID 20463352)
- Ar (PMID 21427060)
- Esr1 (PMID 21729141)

The compound affects the expression of mRNA:
- Adcy3, Adcy9, Gata4, Gnrhr, Hsd17b4, Prkacb, Prkar1a, Prkar2b, Prl (PMID 25603467)

The compound results in decreased expression of protein:
- Ar, Fshb (PMID 21729141)
- Lhb, Prkg1 (PMID 20463352)
- Bax (PMID 36015278)
- Cyp2a1 (PMID 8573203)
- Slc5a2 (PMID 22262063)
- Star (PMID 21427060)

The compound results in increased phosphorylation of protein:
- Akt1 (PMID 36015278)
- Smad2 (PMID 30154949)

The compound results in decreased phosphorylation of protein:
- Prkaa1, Prkaa2 (PMID 36015278)

The compound results in increased activity of protein:
- Esr1 (PMID 12504345)

The compound results in decreased activity of protein:
- Sod1 (PMID 36015278)

Interactions in context:
- cordycepin inhibits the reaction [the compound results in increased phosphorylation of AKT1 protein] (PMID 36015278)
- Finasteride inhibits the reaction [the compound results in increased phosphorylation of AKT1 protein] (PMID 36015278)
- 2-Methoxyestradiol inhibits the reaction [the compound results in decreased expression of BAX mRNA] (PMID 30154949)
- cordycepin inhibits the reaction [the compound results in decreased expression of BAX mRNA] (PMID 36015278)
- cordycepin inhibits the reaction [the compound results in decreased expression of BAX protein] (PMID 36015278)
- Finasteride inhibits the reaction [the compound results in decreased expression of BAX mRNA] (PMID 36015278)
- Finasteride inhibits the reaction [the compound results in decreased expression of BAX protein] (PMID 36015278)
- 2-Methoxyestradiol inhibits the reaction [the compound results in increased expression of BCL2 mRNA] (PMID 30154949)
- cordycepin inhibits the reaction [the compound results in increased expression of BCL2 mRNA] (PMID 36015278)
- cordycepin inhibits the reaction [the compound results in increased expression of BCL2 protein] (PMID 36015278)
- Finasteride inhibits the reaction [the compound results in increased expression of BCL2 mRNA] (PMID 36015278)
- Finasteride inhibits the reaction [the compound results in increased expression of BCL2 protein] (PMID 36015278)
- cordycepin inhibits the reaction [the compound results in increased expression of CCND1 protein] (PMID 36015278)
- Finasteride inhibits the reaction [the compound results in increased expression of CCND1 protein] (PMID 36015278)
- Tamoxifen promotes the reaction [the compound results in increased expression of CYP2C11 protein] (PMID 8573203)
- Tamoxifen promotes the reaction [the compound results in increased expression of CYP3A2 protein] (PMID 8573203)
- 2-Methoxyestradiol inhibits the reaction [the compound results in increased expression of HIF1A protein] (PMID 30154949)
- 2-Methoxyestradiol inhibits the reaction [the compound results in increased expression of IL1A protein] (PMID 30154949)
- 2-Methoxyestradiol inhibits the reaction [the compound results in increased expression of IL1B protein] (PMID 30154949)
- cordycepin inhibits the reaction [the compound results in increased expression of IL6 protein] (PMID 36015278)
- Finasteride inhibits the reaction [the compound results in increased expression of IL6 protein] (PMID 36015278)
- Cyproterone Acetate inhibits the reaction [the compound results in decreased expression of LHB protein] (PMID 20463352, 23085480)
- Cyproterone Acetate inhibits the reaction [the compound results in increased expression of NOS2 mRNA] (PMID 20463352)
- Cyproterone Acetate inhibits the reaction [the compound results in increased expression of NOS2 protein] (PMID 23085480)
- pimagedine inhibits the reaction [the compound results in increased expression of NOS2 mRNA] (PMID 20463352)
- [pimagedine inhibits the reaction [the compound results in increased expression of NOS2 mRNA]] which results in decreased secretion of Nitrites (PMID 20463352)
- [pimagedine inhibits the reaction [the compound results in increased expression of NOS2 mRNA]] which results in increased secretion of Dihydrotestosterone (PMID 20463352)
- [pimagedine inhibits the reaction [the compound results in increased expression of NOS2 mRNA]] which results in increased secretion of Testosterone (PMID 20463352)
- the compound inhibits the reaction [Triptorelin Pamoate inhibits the reaction [the compound results in increased expression of NOS2 mRNA]] (PMID 20463352)
- the compound inhibits the reaction [Triptorelin Pamoate inhibits the reaction [the compound results in increased expression of NOS2 protein]] (PMID 20463352)
- [the compound results in increased expression of NOS2 mRNA] which results in increased abundance of Cyclic GMP (PMID 20463352)
- [the compound results in increased expression of NOS2 mRNA] which results in increased abundance of Nitrites (PMID 20463352)
- Triptorelin Pamoate inhibits the reaction [the compound results in increased expression of NOS2 mRNA] (PMID 20463352)
- Triptorelin Pamoate inhibits the reaction [the compound results in increased expression of NOS2 protein] (PMID 20463352)
- Finasteride inhibits the reaction [the compound results in increased expression of PCNA protein] (PMID 36015278)
- Cyproterone Acetate inhibits the reaction [the compound results in increased expression of PDE5A mRNA] (PMID 20463352)
- [the compound co-treated with Triptorelin Pamoate] results in increased expression of PDE5A mRNA (PMID 20463352)
- [the compound co-treated with Triptorelin Pamoate] results in increased expression of PDE5A protein (PMID 20463352)
- cordycepin inhibits the reaction [the compound results in decreased phosphorylation of PRKAA1 protein] (PMID 36015278)
- Finasteride inhibits the reaction [the compound results in decreased phosphorylation of PRKAA1 protein] (PMID 36015278)
- cordycepin inhibits the reaction [the compound results in decreased phosphorylation of PRKAA2 protein] (PMID 36015278)
- Finasteride inhibits the reaction [the compound results in decreased phosphorylation of PRKAA2 protein] (PMID 36015278)
- the compound promotes the reaction [Triptorelin Pamoate results in decreased expression of PRKG1 mRNA] (PMID 20463352)
- the compound promotes the reaction [Triptorelin Pamoate results in decreased expression of PRKG1 protein] (PMID 20463352)
- 2-Methoxyestradiol inhibits the reaction [the compound results in increased expression of RELA protein] (PMID 30154949)
- cordycepin inhibits the reaction [the compound results in increased expression of RELA protein] (PMID 36015278)
- Finasteride inhibits the reaction [the compound results in increased expression of RELA protein] (PMID 36015278)
- 2-Methoxyestradiol inhibits the reaction [the compound results in increased phosphorylation of SMAD2 protein] (PMID 30154949)
- cordycepin inhibits the reaction [the compound results in decreased activity of SOD1 protein] (PMID 36015278)
- Finasteride inhibits the reaction [the compound results in decreased activity of SOD1 protein] (PMID 36015278)
- 2-Methoxyestradiol inhibits the reaction [the compound results in increased expression of TGFB1 protein] (PMID 30154949)
- cordycepin inhibits the reaction [the compound results in increased expression of TNF protein] (PMID 36015278)
- Finasteride inhibits the reaction [the compound results in increased expression of TNF protein] (PMID 36015278)

Effects on cell and tissue processes:
- the compound results in decreased cAMP biosynthetic process, in Leydig Cells (PMID 25603467)
- 2-Methoxyestradiol inhibits the reaction [the compound results in increased cell population proliferation], in Prostate (PMID 30154949)
- the compound results in increased cell population proliferation, in Prostate (PMID 30154949)
- 2-Methoxyestradiol inhibits the reaction [the compound results in increased lipid catabolic process], in Prostate (PMID 30154949)
- the compound results in increased lipid catabolic process, in Prostate (PMID 30154949)
- cordycepin inhibits the reaction [the compound results in increased negative regulation of glutathione biosynthetic process], in Prostate (PMID 36015278)
- Finasteride inhibits the reaction [the compound results in increased negative regulation of glutathione biosynthetic process], in Prostate (PMID 36015278)
- the compound results in increased negative regulation of glutathione biosynthetic process, in Prostate (PMID 36015278)
- cordycepin inhibits the reaction [the compound results in increased positive regulation of lipid catabolic process], in Prostate (PMID 36015278)
- Finasteride inhibits the reaction [the compound results in increased positive regulation of lipid catabolic process], in Prostate (PMID 36015278)
- the compound results in increased positive regulation of lipid catabolic process, in Prostate (PMID 36015278)
- the compound affects regulation of mitochondrial membrane potential, in Leydig Cells (PMID 25603467)
- the compound results in increased spermatogenesis, in Testis (PMID 16903937)
- 2-Methoxyestradiol inhibits the reaction [the compound results in decreased superoxide dismutase activity], in Prostate (PMID 30154949)
- the compound results in decreased superoxide dismutase activity, in Prostate (PMID 30154949)

Compound: testosterone enanthate (MeSH C004648)
